# C1b-C1x:C8y+*-*+C8y:C8y-C8y; C1b-C1x:O1a+*-*+C8y:C8y-C8y; C8x-C8y:*-C1x:C8y+N4x-C8y+N4x; C8y-C8y:C1b+*-*+C1x:C8y+N4x-C8y+N4x
KEGG reaction class RC01861 (atom-type changes at the reaction centre, the different atoms and the matched atoms)

Substrate-product pairs
Hydroxymethylbilane / Uroporphyrinogen III

Reactions
Hydroxymethylbilane <=> Uroporphyrinogen III + H2O (R03165)

Pathways
Porphyrin metabolism (rn00860)
Metabolic pathways (rn01100)
Biosynthesis of secondary metabolites (rn01110)
Microbial metabolism in diverse environments (rn01120)
Biosynthesis of cofactors (rn01240)

Orthologs
uroporphyrinogen-III synthase [EC:4.2.1.75] (K01719)
uroporphyrinogen III methyltransferase / synthase [EC:2.1.1.107 4.2.1.75] (K13542)
uroporphyrinogen III methyltransferase / synthase [EC:2.1.1.107 4.2.1.75] (K13543)
